Data on one enzyme class from the literature (BRENDA)
Reaction: dTDP-(2R,6S)-2,4-dihydroxy-6-methyl-2,6-dihydropyran-3-one = dTDP-3,4-didehydro-2,6-dideoxy-alpha-D-glucose

Natural substrates and products:
- dTDP-4-dehydro-6-deoxy-alpha-D-glucopyranose -> dTDP-3,4-didehydro-2,6-dideoxy-alpha-D-glucose + H2O (product: enzyme MegBVI is involved in the C-2 deoxygenation step during the biosynthesis of TDP-L-mycarose, generating the intermediate TDP-2,6-dideoxy-3,4-dioxo-D-glucose); Micromonospora megalomicea [Useglio 2010]

Substrates and products:
- dTDP-4-dehydro-6-deoxy-alpha-D-glucopyranose -> dTDP-3,4-didehydro-2,6-dideoxy-alpha-D-glucose + H2O (product: enzymes SpnO and SpnN are the 2,3-dehydratase and 3-ketoreductase, which together catalyze the conversion of dTDP-4-dehydro-6-deoxy-alpha-D-glucopyranose to 4-dehydro-2,6-dideoxy-D-glucose); Saccharopolyspora spinosa [Hong L 2006]
- dTDP-4-dehydro-6-deoxy-alpha-D-glucopyranose -> dTDP-3,4-didehydro-2,6-dideoxy-alpha-D-glucose + H2O (product: overall reaction); Amycolatopsis orientalis, Amycolatopsis orientalis NRRL18098 [Kubiak 2013]

KM:
- 0.038 mM for dTDP-4-dehydro-6-deoxy-alpha-D-glucopyranose (mutant R381A, pH 7.5, 25°C); Amycolatopsis orientalis [Kubiak 2013]
- 0.056 mM for dTDP-4-dehydro-6-deoxy-alpha-D-glucopyranose (wild-type, pH 7.5, 25°C); Amycolatopsis orientalis [Kubiak 2013]

Function:
- physiological function (enzyme is involved in synthesis of the dideoxysugar component of jadomycin B. Insertion mutants show a single major peak corresponding to jadomycin aglycone); Streptomyces venezuelae [Wang 2002]
- physiological function (in forosamine biosynthesis, enzymes SpnO and SpnN function as a 2,3-dehydrase and a 3-ketoreductase, respectively. The two enzymes act sequentially to catalyze C-2 deoxygenation of TDP-4-dehydro-6-deoxy-D-glucose to form the SpnQ substrate, TDP-4-dehydro-2,6-dideoxy-D-glucose); Saccharopolyspora spinosa [Hong L 2006]
- physiological function (production of TDP-L-megosamine from TDP-4-keto-6-deoxy-D-glucose requires only five biosynthetic steps, catalyzed by MegBVI, MegDII, MegDIII, MegDIV, and MegDV); Micromonospora megalomicea [Useglio 2010]
- physiological function (the mtm-v gene encodes for a 2,3-dehydratase that catalyzes early and common steps in the biosyntheiss of the mithramycin sugars D-olivose, D-oliose and D-mycarose. Its inactivation causes the accumulation of the nonglycosylated intermediate premithramycinone); Streptomyces argillaceus [Gonzalez 2001]

Variants:
- E139Q (complete loss of catalytic activity); Amycolatopsis orientalis [Kubiak 2013]
- E190A (complete loss of catalytic activity); Amycolatopsis orientalis [Kubiak 2013]
- E190Q (complete loss of catalytic activity); Amycolatopsis orientalis [Kubiak 2013]
- E231A/E233A (mutant constructed to reduce surface entropy. None of the resulting crystals demonstrates improved diffraction properties); Amycolatopsis orientalis [Kubiak 2013]
- E316A/K317A (mutant constructed to reduce surface entropy. None of the resulting crystals demonstrates improved diffraction properties); Amycolatopsis orientalis [Kubiak 2013]
- E405 (complete loss of catalytic activity); Amycolatopsis orientalis [Kubiak 2013]
- E405A (complete loss of catalytic activity); Amycolatopsis orientalis [Kubiak 2013]
- K289A/Q290A/E293A (mutant constructed to reduce surface entropy. None of the resulting crystals demonstrates improved diffraction properties); Amycolatopsis orientalis [Kubiak 2013]
- R381A (mutant with improved crystallization parameters, kinetic parameters similar to wild-type); Amycolatopsis orientalis [Kubiak 2013]

Subunits:
- dimer (crystallization data); Amycolatopsis orientalis [Kubiak 2013]

Crystal structure:
- to 1.7 A resolution. Each subunit of the EvaA dimer folds into two domains that clearly arose via gene duplication. Two dTDP-sugar binding pockets, A and B, are present in each EvaA subunit. Pocket A functions as the active site and pocket B is simply a remnant left behind from the gene duplication event; Amycolatopsis orientalis [Kubiak 2013]

Cloning:
- expression in Escherichia coli; Streptomyces venezuelae, Micromonospora megalomicea [Wang 2002, Useglio 2010]

Application:
- synthesis (construction of a Streptomyces albus strain harboring the oleG2 glycosyltransferase gene and transformation with plasmid constructs containing a set of genes proposed to be required for the biosynthesis of dTDP-L-olivose and dTDP-L-oleandrose, respectively. Incubation of these strains with the erythromycin aglycon (erythronolide B) gives rise to two new glycosylated compounds, identified as L-3-O-olivosyl- and L-3-O-oleandrosyl-erythronolide B. Plasmid constructs pOLV and pOLE containing the oleW, oleV, oleL, oleS, oleE, and oleU genes and the 5' end of oleNI encode all enzyme activities required for the biosynthesis of these two 2,6-dideoxysugars); Streptomyces antibioticus [Aguirrezabalaga 2000]

Enzyme: EC 4.2.1.159: dTDP-4-dehydro-6-deoxy-alpha-D-glucopyranose 2,3-dehydratase.
Class: Lyases > Carbon-oxygen lyases > Hydro-lyases
Synonyms: D-olivose, D-oliose and D-mycarose 2,3-dehydratase, EryBV, evaA, jadO, megBVI, mtmV, oleV, spnO, TDP-4-keto-6-deoxy-D-glucose 2,3-dehydratase
BRENDA pathways: dTDPLrhamnose biosynthesis
KEGG pathways: Biosynthesis of secondary metabolites; Polyketide sugar unit biosynthesis
MetaCyc pathways: dTDP-alpha-D-forosamine biosynthesis; dTDP-alpha-D-olivose, dTDP-alpha-D-oliose and dTDP-alpha-D-mycarose biosynthesis; dTDP-beta-L-4-epi-vancosamine biosynthesis; dTDP-beta-L-digitoxose biosynthesis; dTDP-beta-L-megosamine biosynthesis; dTDP-beta-L-mycarose biosynthesis; dTDP-beta-L-olivose biosynthesis
Protein:
- Micromonospora megalomicea [Useglio 2010]
- evaA (O52793); Amycolatopsis orientalis, Amycolatopsis orientalis NRRL18098 [Kubiak 2013]
- jadO (Q9AL96); Streptomyces venezuelae, Streptomyces venezuelae ISP5230 [Wang 2002]
- mtmV (Q194Q2); Streptomyces argillaceus [Gonzalez 2001]
- oleV (Q9RR31); Streptomyces antibioticus [Aguirrezabalaga 2000]
- spnO (Q9ALN6); Saccharopolyspora spinosa [Hong L 2006]
Names used:
- D-olivose, D-oliose and D-mycarose 2,3-dehydratase; Streptomyces argillaceus [Gonzalez 2001]
- evaA; Amycolatopsis orientalis [Kubiak 2013]
- jadO; Streptomyces venezuelae [Wang 2002]
- megBVI; Micromonospora megalomicea [Useglio 2010]
- mtmV; Streptomyces argillaceus [Gonzalez 2001]
- oleV; Streptomyces antibioticus [Aguirrezabalaga 2000]
- spnO; Saccharopolyspora spinosa [Hong L 2006]

References:
[Aguirrezabalaga 2000] Aguirrezabalaga, I.; Olano, C.; Allende, N.; Rodriguez, L.; Brana, A.; Mendez, C.; Salas, J. Identification and expression of genes involved in biosynthesis of L-oleandrose and its intermediate L-olivose in the oleandomycin producer Streptomyces antibioticus (2000), Antimicrob. Agents Chemother., 44, 1266-1275.
[Wang 2002] Wang, L.; White, R.; Vining, L. Biosynthesis of the dideoxysugar component of jadomycin B: Genes in the jad cluster of Streptomyces venezuelae ISP5230 for L-digitoxose assembly and transfer to the angucycline aglycone (2002), Microbiology, 148, 1091-1103.
[Useglio 2010] Useglio, M.; Peiru, S.; Rodriguez, E.; Labadie, G.R.; Carney, J.R.; Gramajo, H. TDP-L-megosamine biosynthesis pathway elucidation and megalomicin a production in Escherichia coli (2010), Appl. Environ. Microbiol., 76, 3869-3877.
[Kubiak 2013] Kubiak, R.L.; Thoden, J.B.; Holden, H.M. Structure of EvaA: a paradigm for sugar 2,3-dehydratases (2013), Biochemistry, 52, 2078-2088.
[Hong L 2006] Hong L, H.L.; Zhao Z, Z.Z.; Liu H.-W, L.H. Characterization of SpnQ from the spinosyn biosynthetic pathway of Saccharopolyspora spinosa: Mechanistic and evolutionary implications for C-3 deoxygenation in deoxysugar biosynthesis (2006), J. Am. Chem. Soc., 128, 14262-14263.
[Gonzalez 2001] Gonzalez, A.; Remsing, L.L.; Lombo, F.; Fernandez, M.J.; Prado, L.; Brana, A.F.; Kuenzel, E.; Rohr, J.; Mendez, C.; Salas, J.A. The mtmVUC genes of the mithramycin gene cluster in Streptomyces argillaceus are involved in the biosynthesis of the sugar moieties (2001), Mol. Gen. Genet., 264, 827-835.